Caption: Pathway diagram showing the summary of the exometabolomics related to the energy metabolism encompassing glycolysis, TCA cycle and mitochondrial respiration, and ergosterol and lipid synthesis. Intermediates related to a particular pathway are color coded. Phosphorylation (ATP), redox (NAD(P)H), Acetyl-CoA intermediates/cofactors with high connectivity are also color coded. Red and green big arrows show changes in the 10,000 L scale with respect to that at the 10 L scale.
Paper: Exometabolome analysis reveals hypoxia at the up-scaling of a Saccharomyces cerevisiae high-cell density fed-batch biopharmaceutical process. Zhibiao Fu, et al. Microb Cell Fact. 2014;13:32-32. PMC4016033, F11
Pathway figure: Pathway diagram showing the summary of the exometabolomics related to the energy metabolism encompassing glycolysis, TCA cycle and mitochondrial respiration, and ergosterol and lipid synthesis
